EC 2.4.1.238, anthocyanin 3'-O-beta-glucosyltransferase (SABIO-RK enzyme)
Other names: UDP-glucose:anthocyanin 3'-O-beta-D-glucosyltransferase; UDP-glucose:anthocyanin 3'-O-glucosyltransferase; 3'GT
Class: Transferases > Glycosyltransferases > Hexosyltransferases

Reactions measured:
- UDP-D-glucose + Delphinidin 3,5-di-O-glucoside <-> UDP + Delphinidin 3,3',5-tri-O-glucoside
- UDP-D-glucose + Delphinidin 3,5-di-O-glucoside <-> UDP + Delphinidin 3,3',5-tri-O-beta-glucoside